RB 006
Homo sapiens, Comparative Toxicogenomics Database, MeSH C515724

Interactions in context:
- RB 007 inhibits the reaction [RB 006 binds to and results in decreased activity of F9] (PMID 18506005)
